Organism: Enterobacter sp. 638
Source: RegPrecise 3
Regulator type: RNA regulatory element
Size: 1 genes in 1 operons
Method: comparative genomics reconstruction; positions are relative to the first gene's start codon

Regulated operons:
Operon mgtA
  Element: TTACCGGAGGCTGTA... at -209 (score 113.4)
  mgtA (Ent638_0441): Magnesium transporting ATPase, P-type 1 (EC 3.6.3.2)

Regulon: Mg_sensor regulon
Biological process: Magnesium homeostasis
Effector: Magnesium ion, (Mg2+)
Regulator family: RF01056
Regulog: Mg_sensor - Enterobacteriales
